# T-box(Gly) regulon

Organism: Lactobacillus acidophilus NCFM
Source: RegPrecise 3
Regulator type: RNA regulatory element
Size: 2 genes in 1 operons
Method: comparative genomics reconstruction; positions are relative to the first gene's start codon

Regulated operons:
Operon glyQ-glyS
  Element: GTATTTGACAATAAT... at -210 (score 65.7)
  glyQ (LBA1199): Glycyl-tRNA synthetase alpha chain (EC 6.1.1.14)
  glyS (LBA1198): Glycyl-tRNA synthetase beta chain (EC 6.1.1.14)

Biological process: Amino acid metabolism
Effector: Gly-tRNA
Regulator family: RF00230
Regulog: T-box(Gly) - Lactobacillaceae
